Pathway figure: Glycine, serine, and threonine metabolism pathways of L
Paper: Oral probiotic activities and biosafety of Lactobacillus gasseri HHuMIN D. Soyon Mann, et al. Microb Cell Fact. 2021;20:75. PMC7986493, F10
Automatic matches of the figure's words to Homo sapiens gene names (unchecked): AGXT, PHGDH, PSPH, PSAT1, CBS

Caption: Glycine, serine, and threonine metabolism pathways of L. gasseri HHuMIN D. Solid arrows indicate that the metabolism pathways of glycine, serine, and threonine are effective and dashed arrows indicate invalid: sdaA/sdaB/tdcG L-serine dehydratase, glyA/SHMT glycine hydroxymethyltransferase, AGXT alanine-glyoxylate transaminase, glxK/garK glycerate 2-kinase, serA/PHGDH D-3-phosphoglycerate dehydrogenase, serC/PSAT1 phosphoserine aminotransferase, serB/PSPH phosphoserine phosphatase, thrH/phosphoserine homoserine phosphotransferase, CBS cystathionine beta-synthase, CHO1/pssA CDP-diacylglycerol–-serine O-phosphatidyltransferase, trpA tryptophan synthase alpha chain; and trpB, tryptophan synthase beta chain. Whole genome sequencing of L. gasseri HHuMIN D was performed by Chunlab, Inc. (Seoul, Korea), which used PacBio Sequel Systems (Pacific Biosciences, Menlo Park, CA, USA) and analyzed using CLgenomics™ and EZBioCloud Apps programs (Chunlab, Seoul, Korea). Biosynthetic pathways of glycine, serine, and threonine were analyzed by matching with the KEGG pathway using complete genome sequencing of L. gasseri HHuMIN D via CL Genomics™ (ChunLab, Seoul, South Korea, 2004). The activities of related genes and substances produced can be inferred through the biosynthetic pathways provided by KEGG
